Caption: Influence of two haplotypes of GAME9 on the steroidal alkaloid pathway. GAME9 activates the synthesis of SGAs in tomato. GAME9135A is mainly present in the PIM and CER populations and encodes a protein that can bind the GAME7 and GAME17 promoter. In contrast, GAME9135V is mainly present in the BIG population and encodes a protein that shows weak binding to the GAME17 promoter, and which might use an intermediate bHLH-like transcription factor, such as SlMYC2, to up-regulate SGA biosynthesis. (This figure is available in color at JXB online.)
Paper: An allelic variant of GAME9 determines its binding capacity with the GAME17 promoter in the regulation of steroidal glycoalkaloid biosynthesis in tomato. Gang Yu, et al. J Exp Bot. 2020 May 9;71(9):2527-2536. PMC7210767, F4
Pathway figure: Influence of two haplotypes of GAME9 on the steroidal alkaloid pathway
